ugpB, sn-glycerol-3-phosphate ABC transporter periplasmic binding protein (Escherichia coli K-12)
============================================================

Lipid-related gene in the LIPID MAPS Proteome Database (LMP007780). Gene ID 947962. UniProt P0AG80.

Synonyms: ECK3437; JW3418; psiB; psiC
Summary: Pho regulon. [More information is available at EcoGene: EG11047]. The UgpABCE glycerol-3-phosphate uptake system is a member of the ATP-Binding Cassette (ABC) Superfamily . [More information is available at EcoCyc: EG11047].
Function: sn-glycerol-3-phosphate and glycerophosphoryl diester- binding protein interacts with the binding protein-dependent transport system UgpACE.
Similarity: Belongs to the bacterial solute-binding protein 1 family. {ECO:0000305}.
Subcellular Location: Periplasm.
Subunit: The complex is composed of two ATP-binding proteins (UgpC), two transmembrane proteins (UgpA and UgpE) and a solute- binding protein (UgpB). {ECO:0000305}.
KEGG pathways: ABC transporters; Putative sn-glycerol-phosphate transport system
GO function: transporter activity (IEA)
GO process: glycerol-3-phosphate transport (IDA); glycerophosphodiester transport (IDA)
GO component: outer membrane-bounded periplasmic space (IDA)
Domains: Solute-bd_1_bac; Solute-bd_1_bac_CS